Regulation of Telomerase
Signed pathway graph from NCI-PID. Organism: Homo sapiens.
Genes (46): ABL1, ACD, AKT1, ATM, BLM, C2, CCND1, CDKN1B, DCLRE1B, DKC1, E2F1, EGF, EGFR, ESR1, HDAC2, HNRNPC, HSP90AA1, IFNAR2, IL2, IRF1, MTOR, MYC, NFKB1, NFX1, NR2F2, NUCLEOLIN, PARP2, PIF1, PINX1, POT1, PTGES3, RPS6KB1, SMAD3, SMG5, SMG6, SP1, SP3, TERF1, TERF2, TERF2IP, TERT, TGFB1, TINF2, WRN, WT1, YWHAE

- IL2 activates or gives rise to (+) ERK1-2-active; AKT1
- IL2 activates transcription of (+) TERT
- HPV-16 E6/E6AP activates or gives rise to (+) Telomerase
- HPV-16 E6/E6AP activates transcription of (+) TERT
- IFN-gamma/IRF1 activates transcription of (+) CDKN1B
- IFN-gamma/IRF1 inhibits (-) Telomerase
- IFN-gamma/IRF1 represses transcription of (-) TERT
- CDKN1B inhibits (-) Telomerase
- TER activates or gives rise to (+) KU/TER
- TRF1 dimer is a complex of TRF1
- TRF1 dimer suppresses (-) regulation of telomere maintenance (process)
- telomeric DNA binding activates or gives rise to (+) Telomerase
- telomeric DNA binding promotes (+) regulation of telomere maintenance (process); DNA damage response signal transduction by p53 class mediator resulting in induction of apoptosis (process)
- KU activates or gives rise to (+) KU/TER
- MYC activates transcription of (+) TERT
- NFX1/SIN3/HDAC complex represses transcription of (-) TERT
- HPV-16 E6/E6AP/NFX1/SIN3/HDAC complex is a complex of NFX1/SIN3/HDAC complex, HPV-16 E6/E6AP
- HPV-16 E6/E6AP/NFX1/SIN3/HDAC complex promotes (+) ubiquitin-dependent protein catabolic process (process)
- PKC isoenzymes activates or gives rise to (+) Telomerase
- PKC isoenzymes activates transcription of (+) TERT
- response to DNA damage stimulus activates or gives rise to (+) ATM
- AP1 represses transcription of (-) TERT
- TRF2/BLM is a complex of BLM, TERF2
- E2F1 represses transcription of (-) TERT
- EGF/EGFR activates transcription of (+) TERT
- ERK1-2 activates or gives rise to (+) ERK1-2-active
- ERK1-2-active promotes (+) cell cycle (process)
- IFNAR2 represses transcription of (-) TERT
- MRN complex/TRF2/Rap1 is a complex of MRN complex, TERF2IP, TERF2
- Mad/Max represses transcription of (-) TERT
- NR2F2 represses transcription of (-) TERT
- ER alpha/Oestrogen is a complex of ESR1, Oestrogen
- ER alpha/Oestrogen activates or gives rise to (+) AKT1
- AKT1 activates transcription of (+) TERT
- TRF2/PARP2 is a complex of PARP2, TERF2
- PIF1 activates or gives rise to (+) Telomerase
- SP1 activates transcription of (+) TERT
- SP1/HDAC2 represses transcription of (-) TERT
- SP3/HDAC2 represses transcription of (-) TERT
- TGFB1/TGF beta receptor Type II activates or gives rise to (+) SMAD3
- Smad3/MYC is a complex of MYC, SMAD3
- Smad3/MYC represses transcription of (-) TERT
- Shelterin Complex is a complex of POT1, ACD, TERF2IP, TINF2, TERF2, TRF1
- Shelterin Complex/Apollo is a complex of Apollo, Shelterin Complex
- TRF1/Tankyrase1 is a complex of Tankyrase1, TRF1
- TRF1/Tankyrase1 promotes (+) positive regulation of telomere maintenance (process)
- TRF2/WRN is a complex of WRN, TERF2
- WT1 represses transcription of (-) TERT
- TERT activates transcription of (+) CCND1
- Telomerase catalytic core complex is a complex of TER, TERT
- Telomerase is a complex of TER, TERT isoform 2, DKC1, HSP90AA1, PTGES3, Telomerase catalytic core complex
- Telomerase activates or gives rise to (+) Telomerase
- Telomerase/PinX1 is a complex of PINX1, Telomerase
- Telomerase/hnRNP C1/C2 is a complex of HNRNPC, Telomerase
- Telomerase/EST1A is a complex of SMG6, Telomerase
- Telomerase/EST1B is a complex of SMG5, Telomerase
- Telomerase/AKT1/mTOR/p70S6K is a complex of IL2, RPS6KB1, FRAP1, AKT1, Telomerase
- Telomerase/911 is a complex of Telomerase, 911 complex
- Telomerase/Nucleolin is a complex of NCL, Telomerase
- KU/TERT is a complex of TERT, KU
- TERT/c-Abl is a complex of response to DNA damage stimulus, ABL1, TERT
- TERT/NF kappa B1/14-3-3 is a complex of AKT1, YWHAE, NFKB1, TERT
- ATM promotes (+) DNA damage response signal transduction by p53 class mediator resulting in induction of apoptosis (process)
- ATM/TRF2 is a complex of TERF2, ATM
- ATM/TRF2 inhibits (-) ATM